Class: catalytic receptor

Ligands:
Endogenous: ectodysplasin A2 [EDA] (human; PMID 11039935)

Rank order of potency: TRAF1, TRAF3, TRAF6 (Human)

Target: ectodysplasin A2 isoform receptor
Family: Tumour necrosis factor (TNF) receptor family
Genes: human EDA2R; mouse Eda2r; rat Eda2r